A drug group

Class
Neuropsychiatric agent
DG03199  Antiepileptic agent

This drug group is Benzodiazepine derivative, antiepileptic.
KEGG drug group DG02036
Also called: Benzodiazepine derivative, anticonvulsant

Members
D00280  Clonazepam (JP19/USP/INN)  <JP/US>
D01253  Clobazam (JAN/USAN/INN)  <JP/US>
D00531  Nitrazepam (JP19/USAN/INN)  <JP>
